# KinB signaling pathway activation protein
KEGG ortholog K06349
Symbol: kbaA

Functional classification:
  KEGG Orthology (KO) > Not Included in Pathway or Brite > Unclassified: signaling and cellular processes > Cell growth

Genes in model organisms:
  Bacillus subtilis subsp. subtilis 168: kbaA

References:
  Dartois V et al. Identification of a membrane protein involved in activation of the KinB pathway to sporulation in Bacillus subtilis. J Bacteriol 178:1178-86 (1996) PMID:8576055
